cAMP signaling in bacteria (SEED subsystem)

Functional roles, each with the reactions it catalyses.

Adenylate cyclase (EC 4.6.1.1)
  ATP <=> PPi + cAMP (rxn00065)
Adenine phosphoribosyltransferase (EC 2.4.2.7)
  PPi + AMP <=> PRPP + Adenine (rxn00139)
Nicotinamidase (EC 3.5.1.19)
  H2O + Nicotinamide <=> NH3 + Niacin (rxn00938)
Probable glutamate/gamma-aminobutyrate antiporter
  L-Glutamate [outside] + GABA [inside] <=> L-Glutamate [inside] + GABA [outside] (rxn10136)
Ferredoxin-dependent glutamate synthase (EC 1.4.7.1)
  2 L-Glutamate + 2 Oxidizedferredoxin <=> 2-Oxoglutarate + L-Glutamine + 2 H+ + 2 Reducedferredoxin (rxn12822)

Class: Regulation and Cell signaling